MNXR162806: D-alanine carrier protein:PG D-alanyltransferase

Reaction: D-alanyl-[D-alanyl carrier protein] + L-1-phosphatidyl-sn-glycerol (MRSA) = 2-O-D-alanyl-1-O-phosphatidylglycerol + acyl carrier protein
Not balanced or not checked.
Compounds:
- D-alanyl-[D-alanyl carrier protein] (MNXM1092535; biggM:alaACP)
- L-1-phosphatidyl-sn-glycerol (MRSA) (MNXM1093948; biggM:pg_MRSA)
- 2-O-D-alanyl-1-O-phosphatidylglycerol (MNXM1093949; biggM:pg_MRSA_ala)
- acyl carrier protein (named as in the source reaction)

The same reaction in each source database:
- BiGG TAAL (D-alanine carrier protein:PG D-alanyltransferase): Acyl carrier protein + 2-O-D-alanyl-1-O-phosphatidylglycerol = D-alanyl-[D-alanyl carrier protein] + L-1-phosphatidyl-sn-glycerol (MRSA)
